# 6-(1'-hydroxy-2'-oxopropyl)-tetrahydropterin:NADP+ oxidoreductase
KEGG reaction R11763

[Equation]
6-(1'-Hydroxy-2'-oxopropyl)-tetrahydropterin + NADP+ <=> 6-Pyruvoyltetrahydropterin + NADPH + H+

[Compounds]
NADPH (C00005, C21H30N7O17P3)
NADP+ (C00006, C21H29N7O17P3)
H+ (C00080, H)
6-Pyruvoyltetrahydropterin (C03684, C9H11N5O3)
6-(1'-Hydroxy-2'-oxopropyl)-tetrahydropterin (C21640, C9H13N5O3)

[Substrate-product pairs]
6-Pyruvoyltetrahydropterin / 6-(1'-Hydroxy-2'-oxopropyl)-tetrahydropterin (RC03491)

[Pathways]
Folate biosynthesis (map00790)
Metabolic pathways (map01100)

[Enzymes]
sepiapterin reductase (L-erythro-7,8-dihydrobiopterin-forming) (EC 1.1.1.153)
3alpha-hydroxysteroid 3-dehydrogenase (Re-specific) (EC 1.1.1.213)

[Orthologs]
sepiapterin reductase (SPR, K00072): human SPR
aldo-keto reductase family 1 member C3 (AKR1C3, K04119): human AKR1C8, AKR1C3

[Comment]
a part of three-step reaction (see R08208, R01813+R11762+R11763)

[References]
Werner ER et al. Tetrahydrobiopterin: biochemistry and pathophysiology. Biochem J 438:397-414 (2011) PMID:21867484
Auerbach G et al. The 1.25 A crystal structure of sepiapterin reductase reveals its binding mode to pterins and brain neurotransmitters. EMBO J 16:7219-30 (1997) PMID:9405351
